EC 3.1.26.5: ribonuclease P (BRENDA) (part 3 of 16)
Reaction: endonucleolytic cleavage of RNA, removing 5'-extranucleotides from tRNA precursor

Reaction and mechanism (continued):
- endonucleolytic cleavage of RNA, removing 5'-extranucleotides from tRNA precursor (an RNA-containing enzyme, essential for tRNA processing, generates 5'-termini or mature tRNA molecules, the RNA subunit is the catalytic unit, while protein subunit Rpp25 is involved in RNA substrate binding, both interact with each other); Homo sapiens [Guerrier-Takada 2002]
- endonucleolytic cleavage of RNA, removing 5'-extranucleotides from tRNA precursor (an RNA-containing enzyme, essential for tRNA processing, generates 5'-termini or mature tRNA molecules, the protein subunit is essential for substrate binding, the RNA subunit is essential for catalysis); Bacillus subtilis, Escherichia coli [Harris 2003]

Natural substrates and products:
- 5'-endonucleolytic precursor tRNA cleavage; Bacillus subtilis, Thermus thermophilus, Escherichia coli, Aquifex aeolicus [Goessringer 2012]
- 5'-maturation of transfer RNA; Escherichia coli [Kawamoto 2008]
- 5-maturation of transfer RNA; Methanothermobacter thermautotrophicus, Pyrococcus furiosus, Methanocaldococcus jannaschii [Kawamoto 2008]
- RNase P is the endonuclease that removes 5' extensions from tRNA precursors; Trypanosoma brucei [Taschner 2012]
- biosynthesis and regulation of RNase P, transient interactions with several proteins in the cell, the protein subunits are conserved between RNase P and RNase MRP, and are essential for cell viability and enzyme function, overview, enzyme subunits in nucleolus and Cajal bodies might be involved in cell mitosis and cell-cycle-dependent gene transcription; Homo sapiens [Jarrous 2002]
- catalyses the 5'-end processing reaction of tRNA precursor molecules; Escherichia coli [Tanaka 2007]
- catalyze tRNA 5-end maturation; Aquifex aeolicus [Marszalkowski 2008]
- catalyzes the 5-end maturation of tRNAs in all Kingdoms of life; Bacillus subtilis [Wegscheid 2007]
- coordination of RNA pathways, overview; Homo sapiens, Saccharomyces cerevisiae [Xiao 2002]
- essential ribonucleoprotein enzyme responsible for the 5'-end maturation of tRNAs; Thermus thermophilus, Escherichia coli, Pseudomonas aeruginosa [Gruegelsiepe 2006]
- involved in regulation of noncoding RNA (ncRNA) expression; Saccharomyces cerevisiae [Yang 2007]
- other pre-RNAs are also physiological substrates of the enzyme; Bacillus subtilis, Escherichia coli [Harris 2003]
- phylogenetic study of archeal enzymes; Methanothermobacter thermautotrophicus, Methanocaldococcus jannaschii [Andrews 2001]
- precursor tRNAs are natural enzyme RNase P substrates; Escherichia coli [Wu 2012]
- regulation of gene expression can be achieved by creating a complex made of target mRNA and a complementary small oligonucleotide that resembels natural enzyme substrate; Trypanosoma brucei [Salavati 2001]
- ribonuclease P catalyzes the metal-dependent 5' end maturation of precursor tRNAs; Bacillus subtilis [Koutmou 2011]
- substrate specificity is determined by the enzymes' RNA fold, the structure of the specificity domain of the RNA subunit provides the basis of understanding the structurs of other bacterial ribozyme molecules because all bacterial S domains havea common core that comprises stems P7-P11 plus J11/12-J12/11 module, overview; Bacillus subtilis [Krasilnikov 2003]
- the enzyme catalyzes the 5' end maturation of precursor tRNAs (pre-tRNAs); Bacillus subtilis [Hsieh 2010]
- the enzyme is a ribonuleoprotein that catalyzes the processing of 5' leader sequences from tRNA precursors and other noncoding RNA; Pyrococcus horikoshii [Ishihara 2012]
- the enzyme is an RNA-based enzyme primarily catalyzing 5'-end pre-tRNA processing; Thermotoga maritima [Reiter 2012]
- the enzyme processes the 5' ends of tRNA precursors, the substrate population includes over 80 different competing ptRNAs in Escherichia coli, sequence and secondary structure of representative ptRNAs, overview. Its mode of molecular recognition differs from other catalytic RNAs in two important ways. First, its biological role in ptRNA processing requires that it act in trans as a multiple turnover enzyme, whereas other ribozymes, with the exceptions of the ribosome and spliceosome, undergo single turnover self-splicing or self-cleavage reactions. Second, RNase P processes multiple RNA substrates, including all ptRNAs in the cell, whereas other ribozymes, again with the exceptions of the ribosome and spliceosome, have one specific substrate; Escherichia coli [Yandek 2013]
- the enzyme processes the 5'-end of tRNAs; Triticum aestivum, Arabidopsis thaliana [Krehan 2012]
- the human mitochondrial RNase P is an entirely protein-based enzyme, protein MRPP1, a probable tRNA methylase, provides tRNA-binding specificity to the RNase P enzyme, protein MRPP2 binds tightly to MRPP1 and is a member of the short chain dehydrogenase/reductase protein family, protein MRPP3 may provide the enzymatic cleavage activity for the patchwork enzyme; Homo sapiens [Walker 2008]
- the mechanism by which the enzyme processes the valU and lysT polycistronic transcripts (valV valW, valU valX, valY lysY and lysT valT lysW valZ lysY lysZ lysQ) involves initiation of processing by first endonucleolytically removing the Rho-independent transcription terminators from the primary valU and lysT transcripts. Subsequently, the enzyme proceeds in the 3' -> 5' direction generating one pre-tRNA at a time. Identification of cleavage sites using RNA circularization, overview; Escherichia coli, Escherichia coli MG1693 [Agrawal 2015]
- the mitochondrial ribozyme RNA subunit might have a cellular function outside the mitochondria; Saccharomyces cerevisiae [Xiao 2001]
- the natural substrate is precursor tRNA; Solanum tuberosum, Escherichia coli, Bacillus subtilis, Homo sapiens, Saccharomyces cerevisiae, Thermotoga maritima, Ostreococcus tauri, Arabidopsis thaliana [Singh 2013, Zeng 2012, Howard 2013, Jiang 2012]
- the natural substrate is precursor tRNA. Proteinaceous PRORP1 catalyzes all of the other noncanonical, yet vital functions of nuclear yeast RNase P, which may include processing of non-canonical RNAs; Trypanosoma brucei [Howard 2013]
- transient interactions with several proteins in the cell, e.g. protein subunit Rpp20 interacts with the heat shock protein Hsp27, protein subunit Rpp14 interacts with several proteins including the LIM domain protein 1 LIMD1 and the SR-rich HSPC232; Saccharomyces cerevisiae [Jarrous 2002]
- 10Sa RNA + H2O -> ?; Bacteria [Xiao 2001]
- 4.55 rRNA precursor + H2O -> mature 4.55 rRNA + 5'-oligonucleotide; Bacteria [Xiao 2001]
- 4.5S RNA precursor + H2O -> mature 4.5S RNA + 5'-oligonucleotide (RNA processing); Escherichia coli [Christian 2002b]
- C4 antisense RNA + H2O -> ? (from bacteriophages P1 and P7); Escherichia coli [Christian 2002b]
- polycistronic his operon mRNA precursor + H2O -> ?; Bacteria [Xiao 2001]
- polycistronic mRNA precursor + H2O -> mature mRNAs + ? (RNA processing); Escherichia coli [Christian 2002b]
- pre-rRNA + H2O -> mature rRNA (enzyme RNase MRP plays an important role in pre-rRNA processing); Homo sapiens, Saccharomyces cerevisiae [Xiao 2002]
- pre-tRNA + H2O -> ? (ribonucleoprotein enzyme required for 5'-end maturation of precursor tRNAs (pre-tRNAs)); Saccharomyces cerevisiae [Xiao 2006]
- pre-tRNA + H2O -> mature tRNA + 5'-terminal oligonucleotide; Bacillus subtilis, Escherichia coli, Pyrococcus horikoshii [Hansen 2001, Kouzuma 2003, Zwieb 2011]
- pre-tRNA + H2O -> mature tRNA + 5'-terminal oligonucleotide (the enzyme is involved in maturation of the 5'-end of tRNA); Pyrococcus horikoshii [Gao 2017]
- pre-tRNA + H2O -> tRNA; Escherichia coli [Mohanty 2008]
- pre-tRNA + H2O -> tRNA (Ribonuclease P (RNase P) is a ribozyme that is responsible for thematuration of 5' termini of tRNA molecules); Escherichia coli [Toumpeki 2008]
- pre-tRNA + H2O -> tRNA + 5'-oligoribonucleotide; Homo sapiens, Saccharomyces cerevisiae, Bacillus subtilis, Escherichia coli, Chlamydomonas reinhardtii, Chlamydomonas reinhardtii cw15 arg7-8 mt+ [Pace 1990, Guerrier-Takada 1983, Koski 1976, Bonnard 2016]
- pre-tRNA + H2O -> tRNA + 5'-oligoribonucleotide (autoantigenic properties of the protein subunits Rpp38 and Rpp30 of catalytically active complexes of human ribonuclease P); Homo sapiens [Jarrous 1998]
- pre-tRNA + H2O -> tRNA + 5'-oligoribonucleotide (in addition to its essential role in the biosynthesis of tRNA, RNase P may have another function in vivo, namely, in the physiology of viral infections); Escherichia coli [Guerrier-Takada 1988]
- pre-tRNA + H2O -> tRNA + 5'-oligoribonucleotide (involved in biosynthesis of KB cell tRNA); Homo sapiens [Koski 1976]
- pre-tRNA + H2O -> tRNA + 5'-oligoribonucleotide (removal of a 5' leader sequence from tRNA precursor); Saccharomyces cerevisiae [Hollingsworth 1986]
- pre-tRNA + H2O -> tRNA + 5'-oligoribonucleotide (the enzyme is involved in maturation of the 5'-end of tRNA); Pyrococcus horikoshii [Gao 2017]
- pre-tRNA + H2O -> tRNA + 5'-oligoribonucleotide (the enzyme is responsible for the cleavage of sequences from the 5' ends of precursors of tRNAs to produce the mature 5' terminus of the tRNA molecules); Salmonella enterica subsp. enterica serovar Typhimurium, Bacillus subtilis, Escherichia coli [Cech 1986, Pace 1990]
- precursor tRNA + H2O -> 77- and 35-RNA fragments (ribonuclease P is the endonuclease that removes the leader fragments from the 5'-ends of precursor tRNAs); Saccharolobus solfataricus [Darr 1990]
- precursor tRNA + H2O -> ? (RNase P is an endoribonuclease responsible for generating the 5' end of mature tRNA molecules and, in bacteria, this ribonucleoprotein complex consists of a basic protein and an RNA moiety in a 1:1 ratio); Escherichia coli [Braennvall 2007]
- precursor tRNA + H2O -> ? (catalyze the 5' maturation of precursor tRNA); Bacillus subtilis [Niranjanakumari 2007]
- precursor tRNA + H2O -> ? (catalyzes the magnesium-dependent 5'-end maturation of tRNAs); Pyrococcus furiosus [Tsai 2006]
- ptRNATyr + H2O -> ? (from Eschericha coli); Pyrococcus furiosus [Tsai 2006]
- ptRNATyr + H2O -> ? (from Escherichia coli); Pyrococcus furiosus [Tsai 2006]
- tmRNA precursor + H2O -> mature tmRNA + 5'-oligonucleotide (RNA processing); Escherichia coli [Christian 2002b]
- tRNA precursor + H2O -> mature tRNA + 5'-oligonucleotide (5'-leader sequence tRNA processing, essential enzyme); Homo sapiens [Mann 2003]
- tRNA precursor + H2O -> mature tRNA + 5'-oligonucleotide (cleavage of 5'-terminal oligonucleotide, maturation); Methanothermobacter thermautotrophicus, Methanocaldococcus jannaschii, Cyanophora paradoxa, Bacteria, Bacillus subtilis, Homo sapiens, Saccharomyces cerevisiae, Spinacia oleracea [Andrews 2001, Xiao 2001]
- tRNA precursor + H2O -> mature tRNA + 5'-oligonucleotide (cleavage of 5'-terminal oligonucleotide, maturation, essential); Cyanophora paradoxa, Bacillus subtilis, Mus musculus, Escherichia coli, Homo sapiens, Saccharomyces cerevisiae, Aspergillus nidulans, Trypanosoma sp., Leishmania sp., Trypanosoma brucei [Gopalan 2002, Salavati 2001]
- tRNA precursor + H2O -> mature tRNA + 5'-oligonucleotide (essential enzymes in the biogenesis of tRNA, maturation); Cyanophora paradoxa, Bacillus subtilis, Escherichia coli, Homo sapiens, Saccharomyces cerevisiae, Methanothermobacter thermautotrophicus, Spinacia oleracea, Nicotiana tabacum [Xiao 2002]
- tRNA precursor + H2O -> mature tRNA + 5'-oligonucleotide (tRNA processing); Pyrococcus horikoshii, Pyrococcus horikoshii OT-3, Bacillus subtilis, Escherichia coli, Staphylococcus aureus, Homo sapiens [Takagi 2004, Ando 2003, Harris 2003, Christian 2002b, Krasilnikov 2003, Jarrous 2002]
- tRNA precursor + H2O -> mature tRNA + 5'-oligonucleotide (tRNA processing, the premature substrate is associated with a complex of 7 Sm-like proteins, i.e. Lsm2-8, and U6 snRNA); Saccharomyces cerevisiae [Jarrous 2002]
- tRNA precursor + H2O -> mature tRNA + 5'-terminal oligonucleotide (enzyme is responsible for removing the 5'-leader segment of precursor tRNA); Saccharomyces cerevisiae [Thomas 2000b]
- tRNA precursor + H2O -> mature tRNA + 5'-terminal oligonucleotide (enzyme is responsible for removing the 5'-leader segment of precursor tRNA during maturation); Homo sapiens [Guerrier-Takada 2002]
- tRNA-like pseudoknotted structures in viral RNA + H2O -> processed RNA + ? (tRNA-like pseudoknotted structures in viral RNA); Escherichia coli [Christian 2002b]

Substrates and products:
- AtPRORP1 is unable to process the primary transcript of 4.5S RNA, a hairpin-like non-tRNA substrate processed by Escherichia coli RNase P; Arabidopsis thaliana [Goessringer 2017]
- AtPRORP2 are essentially unable to process the primary transcript of 4.5S RNA, a hairpin-like non-tRNA substrate processed by Escherichia coli RNase P; Arabidopsis thaliana [Goessringer 2017]
- AtPRORP3 is unable to process the primary transcript of 4.5S RNA, a hairpin-like non-tRNA substrate processed by Escherichia coli RNase P; Arabidopsis thaliana [Goessringer 2017]
- M1GS RNA cleaves the overlapping mRNA region of two murine cytomegalovirus capsid proteins essential for viral replication: the assembly protein (mAP) and M80; Mus musculus [Bai 2008]
- M1GSs directed against BCR-ABL chimeric RNAs are efficient in specifically cleaving the chimeric RNA transcripts. M1GS directed against the thymidine kinase mRNA from herpes simplex virus 1 is able to reduce the thymidine kinase mRNA and protein level with 80%. Efficiency of inhibition can be improved to above 90% reduction in mRNA and protein level, and 4000fold reduction in herpes simplex virus 1 viral load, using an M1GS ribozyme optimized through in vitro selection; Escherichia coli [Lundblad 2010]
- RNase P RNA is a substrate of the DEAD box helicase Hera, the specificity of Hera for RNase P RNA may be required for RNase P RNA folding or RNase P assembly; Thermus thermophilus [Linden 2008]
- RNase P cleaves the mRNAs of Yersinia pestis yscN and yscS genes in vitro with the cognate external guide sequences resulting in the reduction of the levels of these messages of the virulence genes when those genes are expressed in Escherichia coli; Escherichia coli [Ko 2008]
- RNase P cleaves transient structures in some riboswitches; Escherichia coli, Aspergillus nidulans [Altman 2005]
- RNase P enzyme seems to have lost the RNA component during evolution, proving that the catalytic activity of the RNA component of the RNase P holoenzyme can be accomplished by proteins alone; Spinacia oleracea [Lundblad 2010]
- RNase P proteins Pop5, Rpp21, Rpp29, Rpp30 and Rpp38 are unable to activate non-cognate RNase P RNAs, Pyrococcus horikoshii RNase P RNA and Escherichia coli RNase P RNA. Chimeric RNase P RNAs composed of the Escherichia coli RNA C-domain and Pyrococcus horikoshii S-domain or composed of the Pyrococcus horikoshii C-domain and Escherichia coli RNA S-domain, respectively, exhibit activity. Pop5 and Rpp30 are involved in activation of the Pyrococcus horikoshii pRNA C-domain, whereas Rpp21 and Rpp29 are implicated in stabilization of the Pyrococcus horikoshii pRNA S-domain; Pyrococcus horikoshii [Honda 2010]
- Rpp20 and Rpp25 interact with the P3 arm of RNase MRP RNA in a highly synergic fashion. Rpp20 and Rpp25 interact with the P3 RNA as a heterodimer, which is formed prior to RNA binding; Homo sapiens [Hands-Taylor 2010]
- an external guide sequence, EGS, RNA base-paired to a target RNA makes the latter a substrate for endogenous RNase P by rendering the bipartite target RNA-EGS complex a precursor tRNA structural mimic. RNase P holoenzymes recognize and cleave such substrate-EGS complexes. The external guide sequences engage in multiple rounds of substrate recognition while assisting archaeal RNase P-mediated cleavage of a target RNA in vitro; Methanothermobacter thermautotrophicus, Pyrococcus furiosus, Methanocaldococcus jannaschii, Methanococcus maripaludis [Cho 2011]
- assay substrate is tobacco chloroplast precursor tRNAGly; Solanum tuberosum [Singh 2013]
- catalytic RNase P RNA does not cleave hepatitis C virus RNA; Escherichia coli [Sabariegos 2004]
- cleavage of target RNA by RNase P is induced when three-fourths of a tRNA is used as an external guide sequence. RNase P enzyme seems to have lost the RNA component during evolution, proving that the catalytic activity of the RNA component of the RNase P holoenzyme can be accomplished by proteins alone. RNase P is able to cleave a model substrate containing only the acceptor stem, a 1 nucleotide (A or C) bulge and the T stem-loop. Cleavage of target RNAs is enhanced if the external guide sequence also contains a variable loop and form a D-like stem with the target, as a minimized 3/4 external guide sequence. Cleaves the internal ribosome entry site region in hepatitis C virus RNA. RNase P-mediated inhibition of mRNAs involved in cancer; Homo sapiens [Lundblad 2010]
- cleaves riboswitchs; Bacillus subtilis, Escherichia coli [Ellis 2009]
- cleaves the internal ribosome entry site region in hepatitis C virus RNA near the AUG start codon; Synechocystis sp. [Lundblad 2010]
- constructed substrate: a hybridized complex of an external guide sequence and a target RNA, e.g. mRNA, that resembles the structure of a tRNA, structure overview; Homo sapiens [Jiang 2012]
- construction of a modell substrate for M1 RNA from Escherichia coli. wild-type and mutant enzymes cleave the HIV RNA sequence in the tat region. The variant, containing combined mutations at nucleotide 83 and 340 of RNase P catalytic RNA, cleaves the tat RNA sequence in vitro about 20 times more efficiently than the wild-type ribozyme; Escherichia coli [Zeng 2012]
- enzymatic and chemical protection, cross-linking of enzyme and substrate for determination of binding features, overview, the RNA subunit is the catalytic subunit, while the protein subunits are essential for substrate binding, broad substrate specificity; Bacillus subtilis [Christian 2002b]
- expression validated by Northern blotting, transcription initiation sites mapped by primer extension and RNase protection assay, secondary structure deduced, longer and more complex P3 helix-loop-helix structures compared to vertebrates; Plasmodium falciparum [Chakrabarti 2007]
- external guide sequences EGS can bind to complementary sequence of substrate ssRNA and thereby target the enzyme to specific cleavage sites; Mus musculus [Gopalan 2002]
- hyperprocessing occurs with tRNA molecules denatured to form double-hair pin-like structures, instead of cloverleaf structure, reaction mechanism; Escherichia coli [Ando 2002]
- in vitro cleavage of human cytomegalovirus mRNA sequence by M1GS ribozyme. Incubation of a substrate containing the capsid scaffolding protein mRNA sequence with functional ribozyme M1-C1 (3'-terminus of an engineered M1GS ribozyme, V57, covalently linked with a guide sequence of 18 nucleotides that is complementary to the targeted mRNA sequence) yields efficient cleavage. Cleavage of capsid scaffolding protein mRNA by mutant M1-C2 or M1-thymidine kinase is barely detected; synthetic construct [Bai 2010]
- in vitro, bacterial P RNA can catalyze tRNA maturation in the absence of the protein cofactor at elevated concentrations of mono- and divalent cations, thus acting as a trans-acting multiple-turnover ribozyme. Dissociation of the tRNA product from the catalytic RNA usually limits the rate of the RNA-alone reaction nder multiple-turnover conditions; Bacillus subtilis, Aquifex aeolicus [Goessringer 2012]
- in vitro, bacterial P RNA can catalyze tRNA maturation in the absence of the protein cofactor at elevated concentrations of mono- and divalent cations, thus acting as a trans-acting multiple-turnover ribozyme. Dissociation of the tRNA product from the catalytic RNA usually limits the rate of the RNA-alone reaction under multiple-turnover conditions; Escherichia coli [Goessringer 2012]
- interaction of four RNase P proteins (Pop5, Rpp21, Rpp29 and Rpp30) with RNase P RNA results in destabilization of base stacking in RNase P RNA, wheras addition of a fifth protein (Rpp38) increases base stacking of RNase P RNA; Pyrococcus horikoshii OT3 [Kosaka 2010]
- interaction of immobilized RNase P protein and 3'-biotinylated RNase P RNA bound to streptavidin-coated magnetic beads. The protein binds to the C-domain of P RNA in the P2-J2/3-P3-J3/4-P4-J18/2 region. Kd values of about 1-2 nanomol (at 4.5 mM Mg2+ and 150 mM NH4+) for RNase P RNA and protein. A bacterial-like 1-bp insertion and 2-nt deletion in the helix P2/P3 region largely improves affinity, thus these elements are crucial for interaction of the two RNase P subunits; Escherichia coli [Li 2010]
- is unable to activate non-cognate RNase P RNAs, Pyrococcus horikoshii RNase P RNA and Escherichia coli RNase P RNA. Chimeric RNase P RNAs composed of the Escherichia coli RNA C-domain and Pyrococcus horikoshii S-domain or composed of the Pyrococcus horikoshii C-domain and Escherichia coli RNA S-domain, respectively, exhibit activity. C5 protein is involved in activation of the Escherichia coli pRNA C-domain; Escherichia coli [Honda 2010]
- method development for the engineered catalytic RNA subunit of Escherichia coli RNase P to cleave tRNA-like substrates and other target RNAs, including specific mRNAs, detailed overview; Escherichia coli [Bai 2012]
- no activity with substrates in which the pro-Rp or pro-Sp nonbridging oxygen of the scissile bond is replaced by sulfur, substitution via phosphothionate; Saccharomyces cerevisiae [Thomas 2000b]
- only a small fraction of the mixed-sequence RNA is cleaved by RNase P. Binding and cleavage of unstructured RNA by nuclear RNase P, overview; Saccharomyces cerevisiae [Marvin 2011a]
- protein subunit Rpp20 also acts as an ATPase, protein subunits Rpp14, Rpp21, and Rpp29 are responsible for pre-tRNA substrate binding; Homo sapiens [Jarrous 2002]
- protein subunits Rpp21 and Rpp29 and RNA subunit H1 are sufficient for effective substrate cleavage, thereby the protein subunits facilitate catalytic activity of RNA subunit H1 which requires a phylogenetically conserved pseudoknot-structure for function, protein subunit Rpp29 formsa catalytic complex with M1 RNA from Escherichia coli; Homo sapiens [Mann 2003]
- recognition of bipartite substrates and chimera constructed from external guide sequences EGS and ssRNA; Homo sapiens [Gopalan 2002]
- structural basis and mechanism of substrate specificity, global structure of the enzyme-substrate complex; Bacillus subtilis, Escherichia coli [Harris 2003]
- structures of the acceptor stem and anticodon/intron loop of the tRNA are crucial for Schizosaccharomyces pombe RNase P action; Schizosaccharomyces pombe [Drainas 1989]
- substitution of a sulfur atom for either the Rp or Sp nonbridging phosphate oxygen or the 3'oxyanion leaving group in pre-tRNA decreases the catalytic rate constant by over 1000fold; Staphylococcus aureus, Bacillus subtilis, Escherichia coli [Kurz 2000]
- substrate is a RNA-tRNA primary transcript; Thermus thermophilus, Escherichia coli [Goessringer 2012]
- substrate requirements for trans-cleavage of wild-type and mutant hybrid enzymes, overview; Bacillus subtilis, Escherichia coli [Hansen 2001]

References:
[Cech 1986] Cech, T.R.; Bass, B.L. Biological catalysis by RNA (1986), Annu. Rev. Biochem., 55, 599-629.
[Pace 1990] Pace, N.R.; Smith, D. Ribonuclease P: function and variation (1990), J. Biol. Chem., 265, 3587-3590.
[Guerrier-Takada 1988] Guerrier-Takada, C.; van Belkum, A.; Pleij, C.W.A.; Altman, S. Novel reactions of RNAase P with a tRNA-like structure in turnip yellow mosaic virus RNA (1988), Cell, 53, 267-272.
[Guerrier-Takada 1983] Guerrier-Takada, C.; Gardiner, K.; Marsh, T.; Pace, N.; Altman, S. The RNA moiety of ribonuclease P is the catalytic subunit of the enzyme (1983), Cell, 35, 849-857.
[Koski 1976] Koski, R.A.; Bothwell, A.L.M.; Altman, S. Identification of a ribonuclease P-like activity from human KB cells (1976), Cell, 9, 101-116.
[Hollingsworth 1986] Hollingsworth, M.J.; Martin, N.C. RNase P activity in the mitochondria of Saccharomyces cerevisiae depends on both mitochondrion and nucleus-encoded components (1986), Mol. Cell. Biol., 6, 1058-1064.
[Drainas 1989] Drainas, D.; Zimmerly, S.; Willis, I.; Soell, D. Substrate structural requirements of Schizosaccharomyces pombe RNase P (1989), FEBS Lett., 251, 84-88.
[Jarrous 1998] Jarrous, N.; Eder, P.S.; Guerrier-Takada, C.; Hoog, C.; Altman,S. Autoantigenic properties of some protein subunits of catalytically active complexes of human ribonuclease P (1998), RNA, 4, 407-417.
[Xiao 2002] Xiao, S.; Scott, F.; Fierke, C.A.; Engelke, D.R. Eukaryotic ribonuclease P: a plurality of ribonucleoprotein enzymes (2002), Annu. Rev. Biochem., 71, 165-189.
[Takagi 2004] Takagi, H.; Watanabe, M.; Kakuta, Y.; Kamachi, R.; Numata, T.; Tanaka, I.; Kimura, M. Crystal structure of the ribonuclease P protein Ph1877p from hyperthermophilic archaeon Pyrococcus horikoshii OT3 (2004), Biochem. Biophys. Res. Commun., 319, 787-794.
[Andrews 2001] Andrews, A.J.; Hall, T.A.; Brown, J.W. Characterization of RNase P holoenzymes from Methanococcus jannaschii and Methanothermobacter thermoautotrophicus (2001), Biol. Chem., 382, 1171-1177.
[Ando 2002] Ando, T.; Tanaka, T.; Hori, Y.; Kikuchi, Y. Kinetics of hyperprocessing reaction of human tyrosine tRNA by ribonuclease P ribozyme from Escherichia coli (2002), Biosci. Biotechnol. Biochem., 66, 1967-1971.
[Ando 2003] Ando, T.; Tanaka, T.; Kikuchi, Y. Comparative analyses of hairpin substrate recognition by Escherichia coli and Bacillus subtilis ribonuclease P ribozymes (2003), Biosci. Biotechnol. Biochem., 67, 1825-1827.
[Kurz 2000] Kurz, J.C.; Fierke, C.A. Ribonuclease P: a ribonucleoprotein enzyme (2000), Curr. Opin. Chem. Biol., 4, 553-558.
[Harris 2003] Harris, M.E.; Christian, E.L. Recent insights into the structure and function of the ribonucleoprotein enzyme ribonuclease P (2003), Curr. Opin. Struct. Biol., 13, 325-333.
[Gopalan 2002] Gopalan, V.; Vioque, A.; Altman, S. RNase P: variations and uses (2002), J. Biol. Chem., 277, 6759-6762.
[Xiao 2001] Xiao, S.; Houser-Scott, F.; Engelke, D.R. Eukaryotic ribonuclease P: increased complexity to cope with the nuclear pre-tRNA pathway (2001), J. Cell. Physiol., 187, 11-20.
[Christian 2002b] Christian, E.L.; Zahler, N.H.; Kaye, N.M.; Harris, M.E. Analysis of substrate recognition by the ribonucleoprotein endonuclease RNase P (2002), Methods, 28, 307-322.
[Salavati 2001] Salavati, R.; Panigrahi, A.K.; Stuart, K.D. Mitochondrial ribonuclease P activity of Trypanosoma brucei (2001), Mol. Biochem. Parasitol., 115, 109-117.
[Mann 2003] Mann, H.; Ben-asouli, Y.; Schein, A.; Moussa, S.; Jarrous, N. Eukaryotic RNase P: role of RNA and protein subunits of a primordial catalytic ribonucleoprotein in RNA-based catalysis (2003), Mol. Cell, 12, 925-935.
[Hansen 2001] Hansen, A.; Pfeiffer, T.; Zuleeg, T.; Limmer, S.; Ciesiolka, J.; Feltens, R.; Hartmann, R.K. Exploring the minimal substrate requirements for trans-cleavage by RNase P holoenzymes from Escherichia coli and Bacillus subtilis (2001), Mol. Microbiol., 41, 131-143.
[Krasilnikov 2003] Krasilnikov, A.S.; Yang, X.; Pan, T.; Mondragon, A. Crystal structure of the specificity domain of ribonuclease P (2003), Nature, 421, 760-764.
[Thomas 2000b] Thomas, B.C.; Chamberlain, J.; Engelke, D.R.; Gegenheimer, P. Evidence for an RNA-based catalytic mechanism in eukaryotic nuclear ribonuclease P (2000), RNA, 6, 554-562.
[Jarrous 2002] Jarrous, N. Human ribonuclease P: subunits, function, and intranuclear localization (2002), RNA, 8, 1-7.
[Guerrier-Takada 2002] Guerrier-Takada, C.; Eder, P.S.; Gopalan, V.; Altman, S. Purification and characterization of Rpp25, an RNA-binding protein subunit of human ribonuclease P (2002), RNA, 8, 290-295.
[Sabariegos 2004] Sabariegos, R.; Nadal, A.; Beguiristain, N.; Piron, M.; Gomez, J. Catalytic RNase P RNA from Synechocystis sp. cleaves the hepatitis C virus RNA near the AUG start codon (2004), FEBS Lett., 577, 517-522.
[Altman 2005] Altman, S.; Wesolowski, D.; Guerrier-Takada, C.; Li, Y. RNase P cleaves transient structures in some riboswitches (2005), Proc. Natl. Acad. Sci. USA, 102, 11284-11289.
[Toumpeki 2008] Toumpeki, C.; Vourekas, A.; Kalavrizioti, D.; Stamatopoulou, V.; Drainas, D. Activation of Bacterial Ribonuclease P by Macrolides (2008), Biochemistry, 47, 4112 - 4118.
[Marszalkowski 2008] Marszalkowski, M.; Willkomm, D.K.; Hartmann, R.K. 5-End maturation of tRNA in Aquifex aeolicus (2008), Biol. Chem., 389, 395 - 403.
[Darr 1990] Darr, S.C.; Pace, B.; Pace, N.R. Characterization of ribonuclease P from the archaebacterium Sulfolobus solfataricus. (1990), J. Biol. Chem., 265, 12927-12932.
[Gruegelsiepe 2006] Gruegelsiepe, H.; Brandt, O.; Hartmann, R.K. Antisense inhibition of RNase P: mechanistic aspects and application to live bacteria (2006), J. Biol. Chem., 281, 30613-30620.
[Braennvall 2007] Braennvall, M.; Kikovska, E.; Wu, S.; Kirsebom, L.A. Evidence for induced fit in bacterial RNase P RNA-mediated cleavage (2007), J. Mol. Biol., 372, 1149-1164.
[Wegscheid 2007] Wegscheid, B.; Hartmann, R.K. In vivo and in vitro investigation of bacterial type B RNase P interaction with tRNA 3-CCA (2007), Nucleic Acids Res., 35, 2060-2073.
[Mohanty 2008] Mohanty, B.K.; Kushner, S.R. Rho-independent transcription terminators inhibit RNase P processing of the secG leuU and metT tRNA polycistronic transcripts in Escherichia coli (2008), Nucleic Acids Res., 36, 364-375.
[Kawamoto 2008] Kawamoto, S.A.; Sudhahar, C.G.; Hatfield, C.L.; Sun, J.; Behrman, E.J.; Gopalan, V. Studies on the mechanism of inhibition of bacterial ribonuclease P by aminoglycoside derivatives (2008), Nucleic Acids Res., 36, 697-704.
[Tanaka 2007] Tanaka, T.; Kikuchi, Y. Mutational analysis on the S-domain of bacterial ribonuclease P ribozyme (2007), Nucleic Acids Symp. Ser., 51, 371-372.
[Tsai 2006] Tsai, H.Y.; Pulukkunat, D.K.; Woznick, W.K.; Gopalan, V. Functional reconstitution and characterization of Pyrococcus furiosus RNase P (2006), Proc. Natl. Acad. Sci. USA, 103, 16147-16152.
[Xiao 2006] Xiao, S.; Hsieh, J.; Nugent, R.L.; Coughlin, D.J.; Fierke, C.A.; Engelke, D.R. Functional characterization of the conserved amino acids in Pop1p, the largest common protein subunit of yeast RNases P and MRP (2006), RNA, 12, 1023-1037.
[Chakrabarti 2007] Chakrabarti, K.; Pearson, M.; Grate, L.; Sterne-Weiler, T.; Deans, J.; Donohue, J.P.; Ares, M. Structural RNAs of known and unknown function identified in malaria parasites by comparative genomics and RNA analysis (2007), RNA, 13, 1923-1939.
[Niranjanakumari 2007] Niranjanakumari, S.; Day-Storms, J.J.; Ahmed, M.; Hsieh, J.; Zahler, N.H.; Venters, R.A.; Fierke, C.A. Probing the architecture of the B. subtilis RNase P holoenzyme active site by cross-linking and affinity cleavage (2007), RNA, 13, 521-535.
[Yang 2007] Yang, L.; Altman, S. A noncoding RNA in Saccharomyces cerevisiae is an RNase P substrate (2007), RNA, 13, 682-690.
[Walker 2008] Walker, S.C.; Engelke, D.R. A protein-only RNase P in human mitochondria (2008), Cell, 135, 412-414.
[Linden 2008] Linden, M.H.; Hartmann, R.K.; Klostermeier, D. The putative RNase P motif in the DEAD box helicase Hera is dispensable for efficient interaction with RNA and helicase activity (2008), Nucleic Acids Res., 36, 5800-5811.
[Bai 2008] Bai, Y.; Trang, P.; Li, H.; Kim, K.; Zhou, T.; Liu, F. Effective inhibition in animals of viral pathogenesis by a ribozyme derived from RNase P catalytic RNA (2008), Proc. Natl. Acad. Sci. USA, 105, 10919-10924.
[Ko 2008] Ko, J.H.; Izadjoo, M.; Altman, S. Inhibition of expression of virulence genes of Yersinia pestis in Escherichia coli by external guide sequences and RNase P (2008), RNA, 14, 1656-1662.
[Li 2010] Li, D.; Meyer, M.H.; Willkomm, D.K.; Keusgen, M.; Hartmann, R.K. Analysis of bacterial RNase P RNA and protein interaction by a magnetic biosensor technique (2010), Biochimie, 92, 772-778.
[Honda 2010] Honda, T.; Hara, T.; Nan, J.; Zhang, X.; Kimura, M. Archaeal homologs of human RNase P protein pairs Pop5 with Rpp30 and Rpp21 with Rpp29 work on distinct functional domains of the RNA subunit (2010), Biosci. Biotechnol. Biochem., 74, 266-273.
[Kosaka 2010] Kosaka, S.; Hada, K.; Nakashima, T.; Kimura, M. Structural changes in ribonuclease P RNA in the hyperthermophilic archaeon Pyrococcus horikoshii OT3 induced on interaction with proteins (2010), Biosci. Biotechnol. Biochem., 74, 394-396.
[Lundblad 2010] Lundblad, E.W.; Altman, S. Inhibition of gene expression by RNase P (2010), New Biotechnol., 27, 212-221.
[Hands-Taylor 2010] Hands-Taylor, K.L.; Martino, L.; Tata, R.; Babon, J.J.; Bui, T.T.; Drake, A.F.; Beavil, R.L.; Pruijn, G.J.; Brown, P.R.; Conte, M.R. Heterodimerization of the human RNase P/MRP subunits Rpp20 and Rpp25 is a prerequisite for interaction with the P3 arm of RNase MRP RNA (2010), Nucleic Acids Res., 38, 4052-4066.
[Bai 2010] Bai, Y.; Li, H.; Vu, G.P.; Gong, H.; Umamoto, S.; Zhou, T.; Lu, S.; Liu, F. Salmonella-mediated delivery of RNase P-based ribozymes for inhibition of viral gene expression and replication in human cells (2010), Proc. Natl. Acad. Sci. USA, 107, 7269-7274.
[Ellis 2009] Ellis, J.; Brown, J. The RNase P family (2009), RNA Biol., 6, 362-369.
[Hsieh 2010] Hsieh, J.; Koutmou, K.S.; Rueda, D.; Koutmos, M.; Walter, N.G.; Fierke, C.A. A divalent cation stabilizes the active conformation of the B. subtilis RNase P x pre-tRNA complex: a role for an inner-sphere metal ion in RNase P (2010), J. Mol. Biol., 400, 38-51.
[Cho 2011] Cho, I.M.; Kazakov, S.A.; Gopalan, V. Evidence for recycling of external guide sequences during cleavage of bipartite substrates in vitro by reconstituted archaeal RNase P (2011), J. Mol. Biol., 405, 1121-1127.
[Koutmou 2011] Koutmou, K.S.; Day-Storms, J.J.; Fierke, C.A. The RNR motif of B. subtilis RNase P protein interacts with both PRNA and pre-tRNA to stabilize an active conformer (2011), RNA, 17, 1225-1235.
[Marvin 2011a] Marvin, M.C.; Walker, S.C.; Fierke, C.A.; Engelke, D.R. Binding and cleavage of unstructured RNA by nuclear RNase P (2011), RNA, 17, 1429-1440.
[Ishihara 2012] Ishihara, M.; Nishimoto, E.; Yamashita, S.; Kakuta, Y.; Kimura, M. A distinct binding mode of archaeal ribonuclease P proteins to RNA (2012), Biosci. Biotechnol. Biochem., 76, 2335-2337.
[Taschner 2012] Taschner, A.; Weber, C.; Buzet, A.; Hartmann, R.K.; Hartig, A.; Rossmanith, W. Nuclear RNase P of Trypanosoma brucei: a single protein in place of the multicomponent RNA-protein complex (2012), Cell Rep., 2, 19-25.
[Yandek 2013] Yandek, L.E.; Lin, H.C.; Harris, M.E. Alternative substrate kinetics of Escherichia coli ribonuclease P: determination of relative rate constants by internal competition (2013), J. Biol. Chem., 288, 8342-8354.
[Wu 2012] Wu, S.; Kikovska, E.; Lindell, M.; Kirsebom, L.A. Cleavage mediated by the catalytic domain of bacterial RNase P RNA (2012), J. Mol. Biol., 422, 204-214.
[Singh 2013] Singh, A.; Chand, D.; Pattanayak, D. Purification and characterization of potato ribonuclease P (2013), J. Plant Biochem. Biotechnol., 22, 425-433.
[Bai 2012] Bai, Y.; Sunkara, N.; Liu, F. Targeting mRNAs by engineered sequence-specific RNase P ribozymes (2012), Methods Mol. Biol., 848, 357-368.
[Goessringer 2012] Goessringer, M.; Helmecke, D.; Hartmann, R.K. Characterization of RNase P RNA activity (2012), Methods Mol. Biol., 848, 61-72.
[Reiter 2012] Reiter, N.J.; Osterman, A.K.; Mondragon, A. The bacterial ribonuclease P holoenzyme requires specific, conserved residues for efficient catalysis and substrate positioning (2012), Nucleic Acids Res., 40, 10384-10393.
[Krehan 2012] Krehan, M.; Heubeck, C.; Menzel, N.; Seibel, P.; Schoen, A. RNase MRP RNA and RNase P activity in plants are associated with a Pop1p containing complex (2012), Nucleic Acids Res., 40, 7956-7966.
[Agrawal 2015] Agrawal, A.; Mohanty, B.K.; Kushner, S.R. Processing of the seven valine tRNAs in Escherichia coli involves novel features of RNase P (2015), Nucleic Acids Res., 42, 11166-11179.
[Zeng 2012] Zeng, W.; Chen, Y.C.; Bai, Y.; Trang, P.; Vu, G.P.; Lu, S.; Wu, J.; Liu, F. Effective inhibition of human immunodeficiency virus 1 replication by engineered RNase P ribozyme (2012), PLoS ONE, 7, e51855.
[Howard 2013] Howard, M.J.; Liu, X.; Lim, W.H.; Klemm, B.P.; Fierke, C.A.; Koutmos, M.; Engelke, D.R. RNase P enzymes: divergent scaffolds for a conserved biological reaction (2013), RNA Biol., 10, 909-914.
[Jiang 2012] Jiang, X.; Chen, Y.C.; Gong, H.; Trang, P.; Lu, S.; Liu, F. Ribonuclease P-mediated inhibition of human cytomegalovirus gene expression and replication induced by engineered external guide sequences (2012), RNA Biol., 9, 1186-1195.
[Kouzuma 2003] Kouzuma, Y.; Mizoguchi, M.; Takagi, H.; Fukuhara, H.; Tsukamoto, M.; Numata, T.; Kimura, M. Reconstitution of archaeal ribonuclease P from RNA and four protein components (2003), Biochem. Biophys. Res. Commun., 306, 666-673 .
[Zwieb 2011] Zwieb, C.; Nakao, Y.; Nakashima, T.; Takagi, H.; Goda, S.; Andersen, E.; Kakuta, Y.; Kimura, M. Structural modeling of RNase P RNA of the hyperthermophilic archaeon Pyrococcus horikoshii OT3 (2011), Biochem. Biophys. Res. Commun., 414, 517-522 .
[Gao 2017] Gao, X.; Oshima, K.; Ueda, T.; Nakashima, T.; Kimura, M. A three-dimensional model of RNase P in the hyperthermophilic archaeon Pyrococcus horikoshii OT3 (2017), Biochem. Biophys. Res. Commun., 493, 1063-1068 .
[Goessringer 2017] Goessringer, M.; Lechner, M.; Brillante, N.; Weber, C.; Rossmanith, W.; Hartmann, R.K. Protein-only RNase P function in Escherichia coli viability, processing defects and differences between PRORP isoenzymes (2017), Nucleic Acids Res., 45, 7441-7454 .
[Bonnard 2016] Bonnard, G.; Gobert, A.; Arrive, M.; Pinker, F.; Salinas-Giege, T.; Giege, P. Transfer RNA maturation in Chlamydomonas mitochondria, chloroplast and the nucleus by a single RNase P protein (2016), Plant J., 87, 270-280 .